# CCDC102B
Organism: Homo sapiens
Identifier: Q68D86
Protein name: Coiled-coil domain-containing protein 102B

Regulation collected from pathway and interaction resources:
CEP250 (Centrosome-associated protein CEP250) activates CCDC102B [SIGNOR; PMID 30404835]
NEK2 (Serine/threonine-protein kinase Nek2) inhibits CCDC102B [SIGNOR; PMID 30404835]
AR (Androgen receptor) regulates transcription of CCDC102B [HTRIdb; PMID 20610535]
FOXP3 (Forkhead box protein P3) regulates transcription of CCDC102B [HTRIdb; PMID 20554955]
Binding partners, no direction known: ABI2 [HuRI, IntAct; PMID 25416956, 29892012]; ARL4D [InnateDB, IntAct; PMID 25416956]; BYSL [HuRI, InnateDB, IntAct; PMID 25416956, 32296183]; CCDC120 [HuRI, IntAct; PMID 25416956, 29892012]; CCHCR1 [HuRI, IntAct; PMID 25416956, 32296183]; CEP19 [HuRI, IntAct; PMID 25416956, 32296183]; ENKD1 [HuRI, IntAct; PMID 25416956, 32296183]; FAM161A [HuRI, IntAct; PMID 25416956, 32296183]; GOPC [HuRI, IntAct; PMID 32296183]; HMG20B [HuRI, IntAct; PMID 25416956, 32296183]; LMO4 [HuRI, IntAct; PMID 25416956, 32296183]; MAGOHB [HuRI, IntAct; PMID 25416956, 32296183]; NIF3L1 [HuRI, IntAct; PMID 25416956, 32296183]; PNMA5 [HuRI, IntAct; PMID 25416956, 32296183]; POP5 [HuRI, IntAct; PMID 25416956, 32296183]; PPP1R18 [HuRI, IntAct; PMID 25416956, 32296183]; PSMA1 [HuRI, IntAct; PMID 25416956, 32296183]; RSPH14 [HuRI, IntAct; PMID 25416956, 32296183]; SPG21 [HuRI, IntAct; PMID 25416956, 32296183]; TRIM27 [HuRI, IntAct; PMID 25416956, 32296183]; TRIM54 [HuRI, IntAct; PMID 25416956, 32296183]; ZNF20 [HuRI, IntAct; PMID 25416956, 32296183]

Intercellular roles and location: intracellular